Organism: Escherichia coli O8 (strain IAI1)

Sub-pathway: (R)-pantoate from 3-methyl-2-oxobutanoate
Step 1 of 2: 3-methyl-2-oxobutanoate hydroxymethyltransferase, gene panB (ECIAI1_0132), UniProt B7M175, EC 2.1.2.11
  (6R)-5,10-methylene-5,6,7,8-tetrahydrofolate + 3-methyl-2-oxobutanoate + H2O = 2-dehydropantoate + (6S)-5,6,7,8-tetrahydrofolate [RHEA:11824]
  Cofactors: Mg(2+)
  Location: Cytoplasm
  Function: Catalyzes the reversible reaction in which hydroxymethyl group from 5,10-methylenetetrahydrofolate is transferred onto alpha-ketoisovalerate to form ketopantoate.
  Evidence for the pathway: by sequence model

Sub-pathway: beta-alanine from L-aspartate
Step 1 of 1: Aspartate 1-decarboxylase, gene panD (ECIAI1_0129), UniProt B7M172, EC 4.1.1.11
  L-aspartate + H(+) = beta-alanine + CO2 [RHEA:19497]
  Cofactors: pyruvate
  Location: Cytoplasm
  Evidence for the pathway: by sequence model

Sub-pathway: (R)-pantothenate from (R)-pantoate and beta-alanine
Step 1 of 1: Pantothenate synthetase, gene panC (ECIAI1_0131), UniProt B7M174, EC 6.3.2.1
  (R)-pantoate + beta-alanine + ATP = (R)-pantothenate + AMP + diphosphate + H(+) [RHEA:10912]
  Location: Cytoplasm
  Evidence for the pathway: by sequence model

Pathway: (R)-pantothenate biosynthesis (cofactor biosynthesis) in Escherichia coli O8 (strain IAI1).
